Reaction class: C1y-C1y:N4y+*-*+O1a:C1y+O2x-C1y+O2x; N2a-N1a:*-*:C8y-C8y; N4y-N5x:C1y-*:C8x+C8y-C8x+C8y
KEGG reaction class RC03215 (atom-type changes at the reaction centre, the different atoms and the matched atoms)

Substrate-product pairs:
ADP-ribose / Cyclic ADP-ribose

Reactions:
Cyclic ADP-ribose + H2O <=> ADP-ribose (R10630)

Orthologs:
ADP-ribosyl cyclase 1 [EC:3.2.2.6 2.4.99.20] (K01242)
ADP-ribosyl cyclase 2 [EC:3.2.2.6 2.4.99.20] (K18152)
